A mathematical model (cellular organisms)

Compartments: compartment (size 1) GO:0005623

Species
- MKKK: symbol species_0; initial 1000; UniProt P04049 RAF1
- MKKK_P: symbol species_1; initial 0; UniProt P04049 RAF1; KEGG C00562
- MKK: symbol species_2; initial 4000; UniProt Q02750 MAP2K1
- MKK_P: symbol species_3; initial 0; UniProt Q02750 MAP2K1; KEGG C00562
- MKK_PP: symbol species_4; initial 0; UniProt Q02750 MAP2K1; KEGG C00562
- M: symbol species_5; initial 1000; UniProt P28482 MAPK1
- M_P: symbol species_6; initial 0; UniProt P28482 MAPK1; KEGG C00562
- M_PP: symbol species_7; initial 0; UniProt P28482 MAPK1; KEGG C00562
- P1: symbol species_8; initial 100; UniProt P51452 DUSP3
- P2: symbol species_9; initial 500; UniProt P51452 DUSP3
- P3: symbol species_10; initial 500; UniProt P51452 DUSP3
- M_PP_n: symbol species_11; initial 0; UniProt P28482 MAPK1; KEGG C00562; GO:0005634
- PreP3_mRNA: symbol species_12; initial 0; UniProt P51452 DUSP3; GO:0005634
- P3mRNA: symbol species_13; initial 0; UniProt P51452 DUSP3; GO:0005634
- P3_c: symbol species_14; initial 0; UniProt P51452 DUSP3; GO:0005737
- P3_n: symbol species_15; initial 0; UniProt P51452 DUSP3; GO:0005634
- M_n: symbol species_16; initial 0; UniProt P28482 MAPK1; GO:0005634
- M_P_n: symbol species_17; initial 0; UniProt P28482 MAPK1; KEGG C00562; GO:0005634

Reactions
1. 1: MKKK => MKKK_P
   modifiers: M_PP (raises the rate), MKKK
   rate = compartment_0 * function_4_1_1(A, K1, Ka, V1, species_0, species_7)
   with A = 100, K1 = 15, Ka = 500, V1 = 6
   GO:0016310
2. 3: MKK => MKK_P
   modifiers: MKKK_P (raises the rate), MKK_P, M_PP (lowers the rate), MKK
   rate = compartment_0 * function_4_3_1(K3, KI, k3, species_1, species_2, species_3, species_7)
   with K3 = 20, KI = 9, k3 = 0.1
   GO:0016310
3. 4: MKK_P => MKK_PP
   modifiers: MKKK_P (raises the rate), MKK (lowers the rate), M_PP (lowers the rate), MKK_P
   rate = compartment_0 * function_4_4_1(K4, KI, k4, species_1, species_2, species_3, species_7)
   with K4 = 20, KI = 9, k4 = 0.1
   GO:0016310
4. 7: M => M_P
   modifiers: MKK_PP (raises the rate), M_P, M
   rate = compartment_0 * function_4_7_1(K7, k7, species_4, species_5, species_6)
   with K7 = 20, k7 = 0.1
   GO:0016310
5. 8: M_P => M_PP
   modifiers: MKK_PP (raises the rate), M (lowers the rate), M_P
   rate = compartment_0 * function_4_8_1(K8, k8, species_4, species_5, species_6)
   with K8 = 20, k8 = 0.1
   GO:0016310
6. 2: MKKK_P => MKKK
   modifiers: P1 (raises the rate), MKKK_P
   rate = compartment_0 * function_4_2_1(K2, k2, species_1, species_8)
   with K2 = 100, k2 = 0.1
   GO:0016311
7. 5: MKK_PP => MKK_P
   modifiers: P2 (raises the rate), MKK_P, MKK_PP
   rate = compartment_0 * function_4_5_1(K5, k5, species_3, species_4, species_9)
   with K5 = 20, k5 = 0.02
   GO:0016311
8. 6: MKK_P => MKK
   modifiers: P2 (raises the rate), MKK_PP (lowers the rate), MKK_P
   rate = compartment_0 * function_4_6_1(K6, k6, species_3, species_4, species_9)
   with K6 = 20, k6 = 0.02
   GO:0016311
9. 9: M_PP => M_P
   modifiers: P3 (raises the rate), M_P, M, M_PP
   rate = compartment_0 * function_4_9_1(K9, k9, species_10, species_6, species_7)
   with K9 = 20, k9 = 0.02
   GO:0016311
10. 10: M_P => M
   modifiers: P3 (raises the rate), M_PP (lowers the rate), M, M_P
   rate = compartment_0 * function_4_10_1(K10, k10, species_10, species_6, species_7)
   with K10 = 20, k10 = 0.02
   GO:0016311
11. 11: M_PP <=> M_PP_n
   modifiers: M_PP, M_PP_n
   rate = compartment_0 * function_1(k11f, species_7, k11b, species_11)
   with k11f = 10.34, k11b = 2.86
   GO:0051169
12. 12: (nothing) => PreP3_mRNA
   modifiers: M_PP_n (raises the rate)
   rate = compartment_0 * function_2(V12, species_11, n12, K12)
   with V12 = 29.24, n12 = 3.97, K12 = 169
   GO:0009299
13. 13: PreP3_mRNA => P3mRNA
   modifiers: PreP3_mRNA
   rate = compartment_0 * k1 * species_12
   with k1 = 0.022
   GO:0006397
14. 14: P3mRNA => (nothing)
   modifiers: P3mRNA
   rate = compartment_0 * k1 * species_13
   with k1 = 0.0078
   GO:0006406
15. 15: (nothing) => P3_c
   modifiers: P3mRNA (raises the rate)
   rate = compartment_0 * function_3(k15, species_13)
   with k15 = 0.0012
   GO:0002181
16. 16: P3_c <=> P3_n
   modifiers: P3_c, P3_n
   rate = compartment_0 * (k1 * species_14 - k2 * species_15)
   with k1 = 22.56, k2 = 15.4
   GO:0051169
17. 17: P3_c => (nothing)
   modifiers: P3_c
   rate = compartment_0 * k1 * species_14
   with k1 = 0.00025
   GO:0051169
18. 18: P3_n => (nothing)
   modifiers: P3_n
   rate = compartment_0 * k1 * species_15
   with k1 = 0.00025
   GO:0006406
19. 19: M <=> M_n
   modifiers: M, M_n
   rate = compartment_0 * (k1 * species_5 - k2 * species_16)
   with k1 = 10.34, k2 = 2.86
   GO:0051169
20. 20: M_P <=> M_P_n
   modifiers: M_P, M_P_n
   rate = compartment_0 * (k1 * species_6 - k2 * species_17)
   with k1 = 10.34, k2 = 2.86
   GO:0051169
21. 21: M_PP_n => M_P_n
   modifiers: P3_n (raises the rate), M_P_n, M_PP_n
   rate = compartment_0 * function_4(k21, species_15, species_11, K21, species_17, K21i)
   with k21 = 0.68, K21 = 10300, K21i = 87
   GO:0016311
22. 22: M_P_n => M_n
   modifiers: P3_n (raises the rate), M_PP_n (lowers the rate), M_P_n
   rate = compartment_0 * function_5(k22, species_15, species_17, K22, species_11, K22i)
   with k22 = 0.31, K22 = 87, K22i = 10300
   GO:0016311

Functions
- function_4_1_1(A, K1, Ka, V1, species_0, species_7) = V1 * species_0 / K1 / (1 + species_0 / K1) * (1 + A * species_7 / Ka) / (1 + species_7 / Ka)
- function_4_3_1(K3, KI, k3, species_1, species_2, species_3, species_7) = k3 * species_1 * species_2 / K3 / ((1 + species_2 / K3 + species_3 / K3) * (1 + species_7 / KI))
- function_4_4_1(K4, KI, k4, species_1, species_2, species_3, species_7) = k4 * species_1 * species_3 / K4 / ((1 + species_2 / K4 + species_3 / K4) * (1 + species_7 / KI))
- function_4_7_1(K7, k7, species_4, species_5, species_6) = k7 * species_4 * species_5 / K7 / (1 + species_5 / K7 + species_6 / K7)
- function_4_8_1(K8, k8, species_4, species_5, species_6) = k8 * species_4 * species_6 / K8 / (1 + species_5 / K8 + species_6 / K8)
- function_4_2_1(K2, k2, species_1, species_8) = k2 * species_8 * species_1 / K2 / (1 + species_1 / K2)
- function_4_5_1(K5, k5, species_3, species_4, species_9) = k5 * species_9 * species_4 / K5 / (1 + species_4 / K5 + species_3 / K5)
- function_4_6_1(K6, k6, species_3, species_4, species_9) = k6 * species_9 * species_3 / K6 / (1 + species_4 / K6 + species_3 / K6)
- function_4_9_1(K9, k9, species_10, species_6, species_7) = k9 * species_10 * species_7 / K9 / (1 + species_7 / K9 + species_6 / K9)
- function_4_10_1(K10, k10, species_10, species_6, species_7) = k10 * species_10 * species_6 / K10 / (1 + species_7 / K10 + species_6 / K10)
- function_2(V12, M_PP_n, n12, K12) = V12 * M_PP_n^n12 / (K12^n12 + M_PP_n^n12)
- function_3(k15, P3mRNA) = k15 * P3mRNA
- function_1(k11f, ppERK_c, k11b, ppERK_n) = k11f * ppERK_c - k11b * ppERK_n
- function_4(k21, P3_n, M_PP_n, K21, M_P_n, K21i) = k21 * P3_n * M_PP_n / K21 / (1 + M_PP_n / K21 + M_P_n / K21i)
- function_5(k22, P3_n, M_P_n, K22, M_PP_n, K22i) = k22 * P3_n * M_P_n / K22 / (1 + M_P_n / K22 + M_PP_n / K22i)

Parameters
parameter_1 (k13) = 0.022

This is Sarma2012 - Oscillations in MAPK cascade (S2n) (BioModels BIOMD0000000444).

Organism: cellular organisms
Publication: PMID 22694947
Annotated as: GO:0000165

Sarma2012 - Oscillations in MAPK cascade (S2n)
Two plausible designs (S1 and S2) of coupled positive and negative feedback loops of MAPK cascade has been described in this paper. Further these models were extended to S1n and S2n, to incorporate the nuclear-cytoplasmic translocation of the MK layer components of the cascade. This model corresponds to model S2n that comprises negative feedback from MK-PP to MKK-PP layer coupled to positive feedback from MK-PP to MKKK-PP layer, with the inclusion of nuclear-cytoplasmic translocation.
This model is described in the article:
Oscillations in MAPK cascade triggered by two distinct designs of coupled positive and negative feedback loops.
Sarma U, Ghosh I.
BMC Res Notes. 2012 Jun 13;5:287.
Abstract:
BACKGROUND:
Feedback loops, both positive and negative are embedded in the Mitogen Activated Protein Kinase (MAPK) cascade. In the three layer MAPK cascade, both feedback loops originate from the terminal layer and their sites of action are either of the two upstream layers. Recent studies have shown that the cascade uses coupled positive and negative feedback loops in generating oscillations. Two plausible designs of coupled positive and negative feedback loops can be elucidated from the literature; in one design the positive feedback precedes the negative feedback in the direction of signal flow and vice-versa in another. But it remains unexplored how the two designs contribute towards triggering oscillations in MAPK cascade. Thus it is also not known how amplitude, frequency, robustness or nature (analogous/digital) of the oscillations would be shaped by these two designs.
RESULTS:
We built two models of MAPK cascade that exhibited oscillations as function of two underlying designs of coupled positive and negative feedback loops. Frequency, amplitude and nature (digital/analogous) of oscillations were found to be differentially determined by each design. It was observed that the positive feedback emerging from an oscillating MAPK cascade and functional in an external signal processing module can trigger oscillations in the target module, provided that the target module satisfy certain parametric requirements. The augmentation of the two models was done to incorporate the nuclear-cytoplasmic shuttling of cascade components followed by induction of a nuclear phosphatase. It revealed that the fate of oscillations in the MAPK cascade is governed by the feedback designs. Oscillations were unaffected due to nuclear compartmentalization owing to one design but were completely abolished in the other case.
CONCLUSION:
The MAPK cascade can utilize two distinct designs of coupled positive and negative feedback loops to trigger oscillations. The amplitude, frequency and robustness of the oscillations in presence or absence of nuclear compartmentalization were differentially determined by two designs of coupled positive and negative feedback loops. A positive feedback from an oscillating MAPK cascade was shown to induce oscillations in an external signal processing module, uncovering a novel regulatory aspect of MAPK signal processing.